Data on one enzyme class from the literature (BRENDA) (part 3 of 4)
Reaction: R-CN + 2 H2O = R-COOH + NH3

kcat:
- 0.0001 s-1 for m-tolunitrile (mutant Y142V, pH 7.5, 25°C); Rhodococcus rhodochrous [Yeom 2008]
- 0.00012 s-1 for 2-Cyanopyridine (mutant Y142F, pH 7.5, 25°C); Rhodococcus rhodochrous [Yeom 2008]
- 0.00014 s-1 for Benzonitrile (mutant Y142V, pH 7.5, 25°C); Rhodococcus rhodochrous [Yeom 2008]
- 0.00014 s-1 for m-tolunitrile (mutant Y142F, pH 7.5, 25°C); Rhodococcus rhodochrous [Yeom 2008]
- 0.00015 s-1 for Benzonitrile (mutant K9A, pH 7.5, 25°C); Rhodococcus rhodochrous [Yeom 2008]
- 0.00015 s-1 for Benzonitrile (wild-type, pH 7.5, 25°C); Rhodococcus rhodochrous [Yeom 2008]
- 0.00017 s-1 for m-tolunitrile (mutant K9A, pH 7.5, 25°C); Rhodococcus rhodochrous [Yeom 2008]
- 0.000175 s-1 for 2-Cyanopyridine (wild-type, pH 7.5, 25°C); Rhodococcus rhodochrous [Yeom 2008]
- 0.00018 s-1 for adiponitrile (mutant Y142F, pH 7.5, 25°C); Rhodococcus rhodochrous [Yeom 2008]
- 0.00018 s-1 for glutaronitrile (mutant Y142F, pH 7.5, 25°C); Rhodococcus rhodochrous [Yeom 2008]
- 0.00019 s-1 for 2-Cyanopyridine (mutant K9A, pH 7.5, 25°C); Rhodococcus rhodochrous [Yeom 2008]
- 0.00019 s-1 for m-tolunitrile (mutant Y142A, pH 7.5, 25°C); Rhodococcus rhodochrous [Yeom 2008]
- 0.0002 s-1 for Benzonitrile (mutant L79A, pH 7.5, 25°C); Rhodococcus rhodochrous [Yeom 2008]
- 0.00024 s-1 for m-tolunitrile (wild-type, pH 7.5, 25°C); Rhodococcus rhodochrous [Yeom 2008]
- 0.00025 s-1 for 2-Cyanopyridine (mutant L79A, pH 7.5, 25°C); Rhodococcus rhodochrous [Yeom 2008]
- 0.00025 s-1 for Benzonitrile (mutant Y142F, pH 7.5, 25°C); Rhodococcus rhodochrous [Yeom 2008]
- 0.00028 s-1 for m-tolunitrile (mutant L79A, pH 7.5, 25°C); Rhodococcus rhodochrous [Yeom 2008]
- 0.00029 s-1 for Benzonitrile (mutant Y142A, pH 7.5, 25°C); Rhodococcus rhodochrous [Yeom 2008]
- 0.00029 s-1 for glutaronitrile (wild-type, pH 7.5, 25°C); Rhodococcus rhodochrous [Yeom 2008]
- 0.0003 s-1 for 2-Cyanopyridine (mutant Y142A, pH 7.5, 25°C); Rhodococcus rhodochrous [Yeom 2008]
- 0.00031 s-1 for 2-Cyanopyridine (mutant Y142A, pH 7.5, 25°C); Rhodococcus rhodochrous [Yeom 2008]
- 0.000315 s-1 for glutaronitrile (mutant L79A, pH 7.5, 25°C); Rhodococcus rhodochrous [Yeom 2008]
- 0.00033 s-1 for glutaronitrile (mutant K9A, pH 7.5, 25°C); Rhodococcus rhodochrous [Yeom 2008]
- 0.00038 s-1 for m-tolunitrile (mutant Y142S, pH 7.5, 25°C); Rhodococcus rhodochrous [Yeom 2008]
- 0.00043 s-1 for Benzonitrile (mutant Y142S, pH 7.5, 25°C); Rhodococcus rhodochrous [Yeom 2008]
- 0.00046 s-1 for adiponitrile (wild-type, pH 7.5, 25°C); Rhodococcus rhodochrous [Yeom 2008]
- 0.0005 s-1 for adiponitrile (mutant L79A, pH 7.5, 25°C); Rhodococcus rhodochrous [Yeom 2008]
- 0.00057 s-1 for adiponitrile (mutant K9A, pH 7.5, 25°C); Rhodococcus rhodochrous [Yeom 2008]
- 0.00073 s-1 for 2-Cyanopyridine (mutant Y142S, pH 7.5, 25°C); Rhodococcus rhodochrous [Yeom 2008]
- 0.00147 s-1 for adiponitrile (mutant enzyme Y142F); Rhodococcus rhodochrous [Yeom 2008]
- 0.00147 s-1 for glutaronitrile (mutant enzyme Y142F); Rhodococcus rhodochrous [Yeom 2008]
- 0.0038 s-1 for adiponitrile (wild type enzyme); Rhodococcus rhodochrous [Yeom 2008]
- 0.024 s-1 for glutaronitrile (wild type enzyme); Rhodococcus rhodochrous [Yeom 2008]
- 0.17 s-1 for Propionitrile (pH 7.0, 30°C); Pseudomonas fluorescens [Kim 2009]
- 0.22 s-1 for Benzonitrile (pH 7.0, 30°C); Pseudomonas fluorescens [Kim 2009]
- 0.33 s-1 for acrylonitrile (pH 7.0, 30°C); Pseudomonas fluorescens [Kim 2009]
- 0.44 s-1 for Succinonitrile (pH 7.5, temperature not specified in the publication); Thermotoga maritima [Chen 2015]
- 3.3 s-1 for sebaconitrile (pH 7.0, 30°C); Pseudomonas fluorescens [Kim 2009]
- 5 s-1 for glutaronitrile (pH 7.0, 30°C); Pseudomonas fluorescens [Kim 2009]
- 8.8 s-1 for Succinonitrile (pH 7.0, 30°C); Pseudomonas fluorescens [Kim 2009]
- 9.2 s-1 for Fumaronitrile (pH 7.0, 30°C); Pseudomonas fluorescens [Kim 2009]

kcat/KM:
- 0.483 mM-1 s-1 for glutaronitrile (at 30°C in 50 mM sodium phosphate buffer (pH 7.5) and 1 mM dithiothreitol); uncultured bacterium [Bayer 2011]

Specific activity:
- production rates with different nitrile substrates by the cell culture; Alcaligenes sp., Rhodococcus erythropolis [He 2011]
- 0.00595 µmol/min/mg (recombinant enzyme from crude extract); Pyrococcus abyssi [Mueller 2006]
- 0.1419 µmol/min/mg (recombinant enzyme after 23.85fold purification); Pyrococcus abyssi [Mueller 2006]
- 0.737 µmol/min/mg; Rhodococcus rhodochrous [Kobayashi 1990]
- 1.4 µmol/min/mg (mutant enzyme Y175A, using succinonitrile as a substrate); Rhodococcus rhodochrous [Yeom 2008]
- 1.7 µmol/min/mg (substrate succinonitrile); Pseudomonas fluorescens [Kim 2009]
- 1.7 µmol/min/mg (wild type enzyme, using sebacconitrile as a substrate); Rhodococcus rhodochrous [Yeom 2008]
- 1.8 µmol/min/mg (mutant enzyme K9A, using sebacconitrile as a substrate); Rhodococcus rhodochrous [Yeom 2008]
- 1.9 µmol/min/mg (substrate fumaronitrile); Pseudomonas fluorescens [Kim 2009]
- 10.4 µmol/min/mg (crude enzyme extract, substrate acrylonitrile); Meyerozyma guilliermondii [Dias 2000]
- 13.5 µmol/min/mg (crude enzyme extract, substrate acetonitrile); Meyerozyma guilliermondii [Dias 2000]
- 141.9 µmol/min/mg; Pyrococcus abyssi [Mueller 2006]
- 15.8 µmol/min/mg (crude enzyme extract, substrate succinonitrile); Meyerozyma guilliermondii [Dias 2000]
- 16.1 µmol/min/mg (wild type enzyme, using glutaronitrile as a substrate); Rhodococcus rhodochrous [Yeom 2008]
- 17.53 µmol/min/mg (partially purified enzyme); Pseudomonas sp. [Dhillon 1999]
- 17.7 µmol/min/mg (mutant enzyme K9A, using glutaronitrile as a substrate); Rhodococcus rhodochrous [Yeom 2008]
- 2.5 µmol/min/mg (crude enzyme extract, substrate 2-cyanopyridine); Meyerozyma guilliermondii [Dias 2000]
- 2.7 µmol/min/mg (crude enzyme extract, substrate 4-cynanopyridine); Meyerozyma guilliermondii [Dias 2000]
- 22.7 µmol/min/mg (mutant enzyme L79A, using glutaronitrile as a substrate); Rhodococcus rhodochrous [Yeom 2008]
- 29.2 µmol/min/mg (mutant enzyme L79A, using adiponitrile as a substrate); Rhodococcus rhodochrous [Yeom 2008]
- 3.5 µmol/min/mg (crude enzyme extract, substrate adipamide); Meyerozyma guilliermondii [Dias 2000]
- 3.6 µmol/min/mg (crude enzyme extract, substrate glutaronitrile); Meyerozyma guilliermondii [Dias 2000]
- 3.9 µmol/min/mg (crude enzyme extract, substrate glutaramide); Meyerozyma guilliermondii [Dias 2000]
- 3.9 µmol/min/mg (mutant enzyme Y175A, using glutaronitrile as a substrate); Rhodococcus rhodochrous [Yeom 2008]
- 31.4 µmol/min/mg (wild type enzyme, using adiponitrile as a substrate); Rhodococcus rhodochrous [Yeom 2008]
- 4.3 µmol/min/mg (wild type enzyme, using succinonitrile as a substrate); Rhodococcus rhodochrous [Yeom 2008]
- 4.6 µmol/min/mg (crude enzyme extract, substrate adiponitrile); Meyerozyma guilliermondii [Dias 2000]
- 4.8 µmol/min/mg (mutant enzyme L79A, using sebacconitrile as a substrate); Rhodococcus rhodochrous [Yeom 2008]
- 40.8 µmol/min/mg (mutant enzyme K9A, using adiponitrile as a substrate); Rhodococcus rhodochrous [Yeom 2008]
- 5 µmol/min/mg (crude enzyme extract, substrate benzamide); Meyerozyma guilliermondii [Dias 2000]
- 5.6 µmol/min/mg (crude enzyme extract, substrate propionitrile); Meyerozyma guilliermondii [Dias 2000]
- 5.7 µmol/min/mg (mutant enzyme Y175A, using adiponitrile as a substrate); Rhodococcus rhodochrous [Yeom 2008]
- 6.8 µmol/min/mg (crude enzyme extract, substrate cyclopentanocaronitrile); Meyerozyma guilliermondii [Dias 2000]
- 6.9 µmol/min/mg (crude enzyme extract, substrate benzonitrile); Meyerozyma guilliermondii [Dias 2000]
- 68 µmol/min/mg; Comamonas testosteroni [Levy-Schil 1995]
- 7.2 µmol/min/mg (crude enzyme extract, substrate 3-cyanopyridine); Meyerozyma guilliermondii [Dias 2000]
- 7.3 µmol/min/mg (crude enzyme extract, substrate butyronitrile); Meyerozyma guilliermondii [Dias 2000]
- 8.1 µmol/min/mg (crude enzyme extract, substrate acetamide); Meyerozyma guilliermondii [Dias 2000]
- 8.3 µmol/min/mg (crude enzyme extract, substrate succinamide); Meyerozyma guilliermondii [Dias 2000]
- 8.9 µmol/min/mg (crude enzyme extract, substrate acrylamide); Meyerozyma guilliermondii [Dias 2000]
- 9.2 µmol/min/mg (crude enzyme extract, substrate isobutyramide); Meyerozyma guilliermondii [Dias 2000]
- 9.2 µmol/min/mg (crude enzyme extract, substrate isobutyronitrile); Meyerozyma guilliermondii [Dias 2000]
- 9.7 µmol/min/mg (crude enzyme extract, substrate metacrylonitrile); Meyerozyma guilliermondii [Dias 2000]

Function:
- metabolism (use of script based method for classification of aliphatic and aromatic group of nitrilases. The algorithm can be used as a tool to classify nitrilases as aliphatic and aromatic class. The overall accuracy achieved is 95.00%. These machine learning techniques can be used to predict different features of the gene/protein and selection of these algorithms for the prediction of gene/protein function); Rhodococcus rhodochrous, Starkeya novella, Comamonas testosteroni, Burkholderia gladioli, Agrobacterium rhizogenes, Mesorhizobium loti, Afipia carboxidovorans, Achromobacter xylosoxidans, Rhizoctonia solani, Variovorax paradoxus, Bradyrhizobium elkanii, Methyloversatilis universalis, Methylibium petroleiphilum, Sorangium cellulosum, Paraburkholderia kururiensis, Pseudomonas syringae pv. syringae, Teredinibacter turnerae, Saccharomonospora viridis, Synechococcus elongatus PCC 6301, Sphingopyxis alaskensis, Bradyrhizobium sp. ORS 278, Shimwellia blattae, Burkholderia sp. BT03, Nocardia sp. C-14-1, Rhizobium leguminosarum bv. viciae 3841, Danaus plexippus, Polycyclovorans algicola, Methylobacterium sp. L2-4, Bosea sp. 117, Bradyrhizobium sp. th.b2, Azospirillum halopraeferens, Rhizobium sp. JGI 0001019-L19, Paraburkholderia mimosarum, Amycolatopsis taiwanensis, Variovorax sp. P21, Acidovorax oryzae, Methylobacterium sp. 88A, Methylopila sp. 73B, Xanthobacter sp. 126, Colletotrichum fioriniae, Marinomonas ushuaiensis, Betaproteobacteria bacterium, Cupriavidus sp. WS, Methylopila sp. M107, Serratia sp. M24T3, Janthinobacterium sp. Marseille [Sharma 2018]
- metabolism (use of script based method for classification of aliphatic and aromatic group of nitrilases. The algorithm can be used as a tool to classify nitrilases as aliphatic and aromatic class.The overall accuracy achieved is 95.00%. These machine learning techniques can be used to predict different features of the gene/protein and selection of these algorithms for the prediction of gene/protein function); Rhizobium leguminosarum [Sharma 2018]

Localisation:
- intracellular; Meyerozyma guilliermondii, Pyrococcus abyssi [Dias 2000, Mueller 2006]

Source tissue:
- cells are able to grow on nitriles and the corresponding amides as sole nitrogen source at concentrations up to 2 M, cultivation on YCB-acetonitrile medium; Meyerozyma guilliermondii [Dias 2000]

Variants:
- mutants containing charged amino acids such as aspartate, glutamate, arginine and asparagine at position 142 display no activity towards any nitrile, possibly owing to the disruption of hydrophobic interactions with substrates; Rhodococcus rhodochrous [Yeom 2008]
- C169A inactive; Synechocystis sp. [Zhang 2014]
- C170A (mutant enzymes Cys170Ala and Cys170Ser show no catalytic activity); Rhodococcus rhodochrous [Kobayashi 1992]
- C170S (mutant enzymes Cys170Ala and Cys170Ser show no catalytic activity); Rhodococcus rhodochrous [Kobayashi 1992]
- E142A inactive; Synechocystis sp. [Zhang 2014]
- E53A inactive; Synechocystis sp. [Zhang 2014]
- F168V/L201N (the mutant shows increased activity and specificity compared to the wild type enzyme); Acidovorax facilis [Thuku 2009]
- K135A inactive; Synechocystis sp. [Zhang 2014]
- K9A (activity similar to wild-type); Rhodococcus rhodochrous [Yeom 2008]
- K9A (increased specific activities); Rhodococcus rhodochrous [Yeom 2008]
- L201Q (the mutant shows increased activity and specificity compared to the wild type enzyme); Acidovorax facilis [Thuku 2009]
- L79A (increased specific activities); Rhodococcus rhodochrous [Yeom 2008]
- L79A (slight decrease in activity towards aromatic nitriles); Rhodococcus rhodochrous [Yeom 2008]
- N118A inactive; Synechocystis sp. [Zhang 2014]
- R129A (inactive); Rhodococcus rhodochrous [Yeom 2008]
- R129A (loss of enzymatic activiy towards all nitriles); Rhodococcus rhodochrous [Yeom 2008]
- T210G (inactive); Acidovorax facilis [Thuku 2009]
- W146A inactive; Synechocystis sp. [Zhang 2014]
- W146C inactive; Synechocystis sp. [Zhang 2014]
- W146D inactive; Synechocystis sp. [Zhang 2014]
- W146E inactive; Synechocystis sp. [Zhang 2014]
- W146F the mutant shows reduced activity compared to the wild type enzyme; Synechocystis sp. [Zhang 2014]
- W146G inactive; Synechocystis sp. [Zhang 2014]
- W146H the mutant shows reduced activity compared to the wild type enzyme; Synechocystis sp. [Zhang 2014]
- W146I inactive; Synechocystis sp. [Zhang 2014]
- W146K inactive; Synechocystis sp. [Zhang 2014]
- W146L inactive; Synechocystis sp. [Zhang 2014]
- W146M inactive; Synechocystis sp. [Zhang 2014]
- W146N inactive; Synechocystis sp. [Zhang 2014]
- W146P inactive; Synechocystis sp. [Zhang 2014]
- W146Q inactive; Synechocystis sp. [Zhang 2014]
- W146R inactive; Synechocystis sp. [Zhang 2014]
- W146S inactive; Synechocystis sp. [Zhang 2014]
- W146T inactive; Synechocystis sp. [Zhang 2014]
- W146V inactive; Synechocystis sp. [Zhang 2014]
- W146Y the mutant shows reduced activity compared to the wild type enzyme; Synechocystis sp. [Zhang 2014]
- Y141A (the mutant enzyme is still active and converted the aliphatic (valeronitrile) and the aromatic substrate (2-phenylpropionitrile) with similar relative activities as the wild-type enzyme); Pseudomonas fluorescens [Brunner 2018]
- Y141W (the mutant enzyme converts valeronitrile with a much higher relative activity than 2-phenylpropionitrile); Pseudomonas fluorescens [Brunner 2018]
- Y142A (loss of activity towards aliphatic nitriles); Rhodococcus rhodochrous [Yeom 2008]
- Y142A (mutant exhibits slightly higher kcat/Km values for aromatic nitriles and shows no activity toward aliphatic nitriles); Rhodococcus rhodochrous [Yeom 2008]
- Y142A (mutant specific for aromatic nitrile substrates); Rhodococcus rhodochrous [Yeom 2008]
- Y142D (complete loss of activity); Rhodococcus rhodochrous [Yeom 2008]
- Y142E (complete loss of activity); Rhodococcus rhodochrous [Yeom 2008]
- Y142F (mutant shows slightly lower kcat/Km values compared to the wild type enzyme); Rhodococcus rhodochrous [Yeom 2008]
- Y142F (substrate specificity similar to wild-type); Rhodococcus rhodochrous [Yeom 2008]
- Y142G (complete loss of activity); Rhodococcus rhodochrous [Yeom 2008]
- Y142I (low specific activities); Rhodococcus rhodochrous [Yeom 2008]
- Y142I (very low activity); Rhodococcus rhodochrous [Yeom 2008]
- Y142L (low specific activities); Rhodococcus rhodochrous [Yeom 2008]
- Y142L (mutant specific for aromatic nitrile substrates); Rhodococcus rhodochrous [Yeom 2008]
- Y142N (complete loss of activity); Rhodococcus rhodochrous [Yeom 2008]
- Y142R (complete loss of activity); Rhodococcus rhodochrous [Yeom 2008]
- Y142S (mutant exhibits slightly higher kcat/Km values for aromatic nitriles and shows no activity toward aliphatic nitriles); Rhodococcus rhodochrous [Yeom 2008]
- Y142S (mutant specific for aromatic nitrile substrates); Rhodococcus rhodochrous [Yeom 2008]
- Y142V (mutant specific for aromatic nitrile substrates); Rhodococcus rhodochrous [Yeom 2008]
- Y175A (activity below 6 micromol/min mg); Rhodococcus rhodochrous [Yeom 2008]
- Y175A (increased specific activities); Rhodococcus rhodochrous [Yeom 2008]
- Y59A inactive; Synechocystis sp. [Zhang 2014]

Subunits:
- x * 30070, SDS-PAGE; Thermotoga maritima [Chen 2015]
- x * 37000, SDS-PAGE; Fusarium proliferatum [Yusuf 2015]
- x * 38000; Comamonas testosteroni [Thuku 2009]
- x * 38000, SDS-PAGE; uncultured bacterium [Bayer 2011]
- x * 40000, this enzyme exists as an inactive dimer which oligomerizes to form active spirals in the presence of benzonitrile or an autolytic cleavage of the C-terminus; Rhodococcus rhodochrous [Thuku 2009]
- x * 41000; Rhodococcus rhodochrous [Shen 2021]
- x * 42275, calculation from nucleotide sequence; Rhodococcus rhodochrous [Kobayashi 1992]
- dimer (2 * 30000, SDS-PAGE); Pyrococcus abyssi [Mueller 2006]
- hexadecamer (or pentadecamer, 16 * or 15 * 41000, SDS-PAGE in presence of 50 mM 2-mercaptoethanol); Rhodococcus rhodochrous [Kobayashi 1990]
- homodecamer (10 * 40000); Synechocystis sp. [Thuku 2009]
- homodimer (2 * 29800); Pyrococcus abyssi [Thuku 2009]
- homodimer (2 * 29800, gel filtration); Pyrococcus abyssi [Mueller 2006]
- homodimer (2 * 30000, SDS-PAGE); Pyrococcus abyssi [Mueller 2006]
- homotetradecamer (14 * 40000); Acidovorax facilis [Thuku 2009]
- homotetradecamer (14 * 40000, SDS-PAGE); Cereibacter sphaeroides [Wang 2014]
- homotetradecamer (14 * 41000 or 14 * 43000); Acinetobacter sp. [Thuku 2009]
- homotetradecamer or homohexacecamer (14 * 41000 or 16 * 41000); Rhodococcus rhodochrous [Thuku 2009]
- monomer (1 * 40000, SDS-PAGE); Rhodococcus rhodochrous [Yeom 2008]
- monomer (1 * 41000); Pseudomonas sp. [Thuku 2009]
- monomer (1 * 41000, SDS-PAGE); Pseudomonas sp. [Dhillon 1999]
- pentadecamer (or hexadecamer, 15 * or 16 * 41000, SDS-PAGE in presence of 50 mM 2-mercaptoethanol); Rhodococcus rhodochrous [Kobayashi 1990]
- tetramer (4 * 33000, SDS-PAGE); Pseudomonas fluorescens [Kim 2009]

Molecular weight:
- 138000 Da (gel filtration); Pseudomonas fluorescens [Kim 2009]
- 29800 Da (2 * 29800); Pyrococcus abyssi [Thuku 2009]
- 29800 Da (2 * 29800, gel filtration); Pyrococcus abyssi [Mueller 2006]
- 30000 Da (2 * 30000, SDS-PAGE); Pyrococcus abyssi [Mueller 2006]
- 30070 Da (SDS-PAGE); Thermotoga maritima [Chen 2015]
- 31000 Da (SDS-PAGE); Pannonibacter carbonis [Liu 2019]
- 33000 Da (4 * 33000, SDS-PAGE); Pseudomonas fluorescens [Kim 2009]
- 36320 Da (calculated from amino acid sequence); Bradyrhizobium sp. [Sharma 2009]
- 36350 Da (calculated from amino acid sequence); Synechococcus elongatus [Sharma 2009]
- 36550 Da (calculated from amino acid sequence); Pseudomonas syringae pv. syringae [Sharma 2009]
- 37000 Da (x * 37000, SDS-PAGE); Fusarium proliferatum [Yusuf 2015]
- 37970 Da (calculated from amino acid sequence); Methylibium petroleiphilum [Sharma 2009]
- 38000 Da (x * 38000); Comamonas testosteroni [Thuku 2009]
- 38000 Da (x * 38000, SDS-PAGE); uncultured bacterium [Bayer 2011]
- 390000 Da; Synechocystis sp. [Thuku 2009]
- 40000 Da (10 * 40000); Synechocystis sp. [Thuku 2009]
- 40000 Da (14 * 40000); Acidovorax facilis [Thuku 2009]
- 40000 Da (14 * 40000, SDS-PAGE); Cereibacter sphaeroides [Wang 2014]
- 40000 Da (SDS-PAGE); Rhodococcus rhodochrous [Yeom 2008]
- 40000 Da (x * 40000, this enzyme exists as an inactive dimer which oligomerizes to form active spirals in the presence of benzonitrile or an autolytic cleavage of the C-terminus); Rhodococcus rhodochrous [Thuku 2009]
- 40190 Da (calculated from amino acid sequence); Rhodococcus rhodochrous [Sharma 2009]
- 41000 Da; Pseudomonas sp. [Thuku 2009]
- 41000 Da (14 * 41000 or 14 * 43000); Acinetobacter sp. [Thuku 2009]
- 41000 Da (14 * 41000 or 16 * 41000); Rhodococcus rhodochrous [Thuku 2009]
- 41000 Da (native PAGE); Pseudomonas sp. [Dhillon 1999]
- 41000 Da (or hexadecamer, 15 * or 16 * 41000, SDS-PAGE in presence of 50 mM 2-mercaptoethanol); Rhodococcus rhodochrous [Kobayashi 1990]
- 41000 Da (or pentadecamer, 16 * or 15 * 41000, SDS-PAGE in presence of 50 mM 2-mercaptoethanol); Rhodococcus rhodochrous [Kobayashi 1990]
- 42275 Da (x * 42275, calculation from nucleotide sequence); Rhodococcus rhodochrous [Kobayashi 1992]
- 42280 Da (calculated from amino acid sequence); Rhodococcus rhodochrous [Sharma 2009]
- 43000 Da (14 * 41000 or 14 * 43000); Acinetobacter sp. [Thuku 2009]
- 560000 Da (gel filtration); Cereibacter sphaeroides [Wang 2014]
- 570000 Da; Acidovorax facilis [Thuku 2009]
- 580000 Da; Acinetobacter sp. [Thuku 2009]
- 59800 Da (gel filtration); Pyrococcus abyssi [Mueller 2006]
- 60000 Da; Pyrococcus abyssi [Thuku 2009]
- 60000 Da (SDS-PAGE); Pyrococcus abyssi [Mueller 2006]
- 60000 Da (gel filtration); Pyrococcus abyssi [Mueller 2006]
- 604000 Da (equilibrium sedimentation); Rhodococcus rhodochrous [Kobayashi 1990]
- 650000 Da; Rhodococcus rhodochrous [Thuku 2009, Shen 2021]
- 650000 Da (HPLC gel filtration); Rhodococcus rhodochrous [Kobayashi 1990]
- 700000 Da (gel filtration); uncultured bacterium [Bayer 2011]

pH optimum:
- 5.5; Rhodococcus rhodochrous [Kobayashi 1990, Thuku 2009, Shen 2021]
- 6.6; Cupriavidus necator [Fan 2017]
- 7; Streptomyces sp., Pseudomonas fluorescens, Synechocystis sp., Comamonas testosteroni, Cereibacter sphaeroides, Pannonibacter carbonis, Bradyrhizobium japonicum [Khandelwal 2007, Kim 2009, Thuku 2009, Wang 2014, Liu 2019, Han 2015]
- 7 (assay at); Pseudomonas sp. [Dhillon 1999]
- 7 (in vivo assay); Alcaligenes sp., Rhodococcus erythropolis [He 2011]
- 7 (using the substrate glutaronitrile); uncultured bacterium [Bayer 2011]
- 7-8; Meyerozyma guilliermondii [Dias 2000]
- 7.4; Pyrococcus abyssi [Mueller 2006, Thuku 2009]
- 7.5; Thermotoga maritima [Chen 2015]
- 7.6; Rhodococcus rhodochrous [Thuku 2009]
- 8; Rhodococcus rhodochrous, Acinetobacter sp., Fusarium proliferatum [Luo 2008, Thuku 2009, Yusuf 2015]
- 8-9; Acidovorax facilis [Thuku 2009]

pH range:
- 3-11 (pH 3.0: about 40% of maximal activity, pH 11.0: about 50% of maximal activity); Pannonibacter carbonis [Liu 2019]
- 5-8 (pH 5.0: about 75% of maximal activity, pH 8.0: about 75% of maximal activity); Bradyrhizobium japonicum [Han 2015]
- 5-8.5 (pH 5.0: about 40% of maximal activity, pH 8.5: about 55% of maximal activity); Cupriavidus necator [Fan 2017]
- 5-9 (Nit1 tolerates a pH range between 5 and 9 with an activity of more than 50%); uncultured bacterium [Bayer 2011]
- 6-8; Pyrococcus abyssi [Mueller 2006]
- 6-8 (about 60% activity at pH 6.0 and 80% activity at pH 8.0 in 10 mM sodium phosphate); Cereibacter sphaeroides [Wang 2014]
- 6-9 (pH 6.0: about 40% of maximal activity, pH 9.0: about 35% of maximal activity); Thermotoga maritima [Chen 2015]
- 6.6-7.4; Streptomyces sp. [Khandelwal 2007]

Temperature optimum:
- 100 °C; Pyrococcus abyssi [Thuku 2009]
- 25-30 °C; Meyerozyma guilliermondii [Dias 2000]
- 30 °C; Comamonas testosteroni [Thuku 2009]
- 30 °C (in vivo assay); Alcaligenes sp., Rhodococcus erythropolis [He 2011]
- 30 °C (using the substrate glutaronitrile); uncultured bacterium [Bayer 2011]
- 37 °C; Fusarium proliferatum, Cupriavidus necator [Yusuf 2015, Fan 2017]
- 37 °C (assay at); Pseudomonas sp. [Dhillon 1999]
- 40 °C; Cereibacter sphaeroides, Bradyrhizobium japonicum [Wang 2014, Han 2015]
- 45 °C; Rhodococcus rhodochrous, Pseudomonas fluorescens, Thermotoga maritima [Luo 2008, Kim 2009, Thuku 2009, Chen 2015]
- 50 °C; Rhodococcus rhodochrous, Streptomyces sp., Acinetobacter sp., Synechocystis sp. [Kobayashi 1990, Khandelwal 2007, Thuku 2009, Shen 2021]
- 65 °C; Acidovorax facilis, Pannonibacter carbonis [Thuku 2009, Liu 2019]
- 80 °C; Pyrococcus abyssi [Mueller 2006]

Temperature range:
- 20-50 °C (20°C: about 60% of maximal activity, 50°C: about 85% of maximal activity); Cupriavidus necator [Fan 2017]
- 25-45 °C (more than 60% activity between 25 and 45°C); Fusarium proliferatum [Yusuf 2015]
- 30-50 °C (about 55% activity at 30°C, about 80% activity at 35°C, 100% activity at 40°C, about 70% activity at 45°C, and about 30% activity at 50°C); Cereibacter sphaeroides [Wang 2014]
- 30-90 °C (30°C: about 60% of maximal activity, 90°C: about 45% of maximal activity); Pannonibacter carbonis [Liu 2019]
- 37-50 °C; Streptomyces sp. [Khandelwal 2007]
- 40-50 °C (40°C: about 50% of maximal activity, 50°C: about 40% of maximal activity); Thermotoga maritima [Chen 2015]
- 40-55 °C (40°C: about 40% of maximal activity, 55°C: about 60% of maximal activity, crotonitrile); Rhodococcus rhodochrous [Kobayashi 1990]
- 60-90 °C; Pyrococcus abyssi [Mueller 2006]

pI:
- 5 (calculated from amino acid sequence); Pseudomonas syringae pv. syringae [Sharma 2009]
- 5.1 (calculated from amino acid sequence); Rhodococcus rhodochrous [Sharma 2009]
- 5.2 (calculated from amino acid sequence); Rhodococcus rhodochrous [Sharma 2009]
- 5.3 (isoelectric focusing); Pyrococcus abyssi [Mueller 2006]
- 5.4 (isoelectric focusing and calculated); Pseudomonas fluorescens [Kim 2009]
- 5.7 (calculated from amino acid sequence); Bradyrhizobium sp. [Sharma 2009]
- 5.9 (calculated from amino acid sequence); Methylibium petroleiphilum [Sharma 2009]
- 6 (calculated from amino acid sequence); Synechococcus elongatus [Sharma 2009]

pH stability:
- 10 (25°C, 45 min, 40% loss of activity); Rhodococcus rhodochrous [Kobayashi 1990]
- 6-8 (25°C, 45 min, less than 30% loss of activity); Rhodococcus rhodochrous [Kobayashi 1990]
- 6.6-7 (enzymatic activity increases in the pH range 6.6 to 7.0 and then starts decreasing); Streptomyces sp. [Khandelwal 2007]

Thermal stability:
- 113 °C (Tm-value: 112.7°C); Pyrococcus abyssi [Mueller 2006]
- 120 °C (irreversible denaturation after heating to 120°C); Pyrococcus abyssi [Mueller 2006]
- 16 °C (50% of initial activity after 80 h); Pseudomonas fluorescens [Kim 2009]
- 25 °C (120 h, 5% loss of activity); Cupriavidus necator [Fan 2017]
- 25 °C (pH 7.5, 1 h, stable); Rhodococcus rhodochrous [Kobayashi 1990]
- 30 °C (50% of initial activity after 30 h); Pseudomonas fluorescens [Kim 2009]
- 30 °C (pH 7.5, 1 h, 6% loss of activity); Rhodococcus rhodochrous [Kobayashi 1990]
- 35 °C (pH 7.5, 1 h, 8% loss of activity); Rhodococcus rhodochrous [Kobayashi 1990]
- 40 °C (pH 7.5, 1 h, 13% loss of activity); Rhodococcus rhodochrous [Kobayashi 1990]
- 40-60 °C (up to 40°C Nit1 is stable for 1 h, while the loss of activity is about 50% after 30 min at 50°C, the enzyme is completely inactivated after 10 min incubation at 60°C); uncultured bacterium [Bayer 2011]
- 45 °C (50% of initial activity after 300 min); Pseudomonas fluorescens [Kim 2009]
- 45 °C (pH 7.5, 1 h, 72% loss of activity); Rhodococcus rhodochrous [Kobayashi 1990]
- 50 °C (48 h, 35% loss of activity); Pannonibacter carbonis [Liu 2019]
- 50 °C (pH 7.5, 1 h, 93% loss of activity); Rhodococcus rhodochrous [Kobayashi 1990]
- 55 °C (50% of initial activity after 180 min); Pseudomonas fluorescens [Kim 2009]
- 55 °C (inactivation above); Meyerozyma guilliermondii [Dias 2000]
- 55 °C (pH 7.5, 1 h, 100% loss of activity); Rhodococcus rhodochrous [Kobayashi 1990]
- 65 °C (50% of initial activity after 45 min); Pseudomonas fluorescens [Kim 2009]
- 70 °C (25 h, recombinant enzyme loses about 50% of maximal activity); Pyrococcus abyssi [Mueller 2006]
- 70-90 °C (the recombinant enzyme is highly thermostable with a half-life of 25 h at 70°C, 9 h at 80°C, and 6 h at 90°C); Pyrococcus abyssi [Mueller 2006]
- 75 °C (60 min, 60% loss of activity); Thermotoga maritima [Chen 2015]
- 80 °C (half-life: 9 h); Pyrococcus abyssi [Mueller 2006]
- 90 °C (half-life: 6 h); Pyrococcus abyssi [Mueller 2006]

Enzyme: EC 3.5.5.7: Aliphatic nitrilase.

References:
[Kobayashi 1992] Kobayashi, M.; Yanak, N.; Nagasawa, T.; Yamada, H. Primary structure of an aliphatic nitrile-degrading enzyme, aliphatic nitrilase, from Rhodococcus rhodocrous K22 and expression of its gene and identification of its active site residue (1992), Biochemistry, 31, 9000-9007.
[Kobayashi 1990] Kobayashi, M.; Yanaka, N.; Nagasawa, T.; Yamada, H. Purification and characterization of a novel nitrilase of Rhodococcus rhodochrous K22 that acts on aliphatic nitriles (1990), J. Bacteriol., 172, 4807-4815.
[Levy-Schil 1995] Levy-Schil, S.; Soubrier, F.; Crutz-Le Coq, A.M.; Faucher, D.; Crouzet, J.; Petre, D. Aliphatic nitrilase from a soil-isolated Comamonas testosteroni sp.: gene cloning and overexpression, purification and primary structure (1995), Gene, 161, 15-20.
[Dhillon 1999] Dhillon, J.; Chhatre, S.; Shanker, R.; Shivaraman, N. Transformation of aliphatic and aromatic nitriles by a nitrilase from Pseudomonas sp. (1999), Can. J. Microbiol., 45, 811-815.
[Dias 2000] Dias, J.C.T.; Rezende, R.P.; Rosa, C.A.; Lachance, M.A.; Linardi, V.R. Enzymatic degradation of nitriles by a Candida guilliermondii UFMG-Y65 (2000), Can. J. Microbiol., 46, 525-531.
[Mueller 2006] Mueller, P.; Egorova, K.; Vorgias, C.E.; Boutou, E.; Trauthwein, H.; Verseck, S.; Antranikian, G. Cloning, overexpression, and characterization of a thermoactive nitrilase from the hyperthermophilic archaeon Pyrococcus abyssi (2006), Protein Expr. Purif., 47, 672-681.
[Yeom 2008] Yeom, S.J.; Kim, H.J.; Lee, J.K.; Kim, D.E.; Oh, D.K. A determinant residue of substrate specificity in nitrilase from Rhodococcus rhodochrous ATCC 33278 for aliphatic and aromatic nitriles (2008), Biochem. J., 415, 401-407.
[Khandelwal 2007] Khandelwal, A.K.; Nigam, V.K.; Choudhury, B.; Mohan, M.K.; Ghosh, P. Optimization of nitrilase production from a new thermophilic isolate (2007), J. Chem. Technol. Biotechnol., 82, 646-651.
[Luo 2008] Luo, H.; Fan, L.; Chang, Y.; Ma, J.; Yu, H.; Shen, Z. Gene cloning, overexpression, and characterization of the nitrilase from Rhodococcus rhodochrous tg1-A6 in E. coli (2008), Appl. Biochem. Biotechnol., 160, 393-400.
[Kim 2009] Kim, J.S.; Tiwari, M.K.; Moon, H.J.; Jeya, M.; Ramu, T.; Oh, D.K.; Kim, I.W.; Lee, J.K. Identification and characterization of a novel nitrilase from Pseudomonas fluorescens Pf-5 (2009), Appl. Microbiol. Biotechnol., 83, 273-283.
[Bayer 2011] Bayer, S.; Birkemeyer, C.; Ballschmiter, M. A nitrilase from a metagenomic library acts regioselectively on aliphatic dinitriles (2011), Appl. Microbiol. Biotechnol., 89, 91-98.
[Thuku 2009] Thuku, R.; Brady, D.; Benedik, M.; Sewell, B. Microbial nitrilases: Versatile, spiral forming, industrial enzymes (2009), J. Appl. Microbiol., 106, 703-727.
[Sharma 2009] Sharma, N.; Kushwaha, R.; Sodhi, J.; Bhalla, T. In silico analysis of amino acid sequences in relation to specificity and physiochemical properties of some microbial nitrilases (2009), J. Proteomics Bioinform., 2, 185-192.
[He 2011] He, Y.C.; Ma, C.L.; Xu, J.H.; Zhou, L. A high-throughput screening strategy for nitrile-hydrolyzing enzymes based on ferric hydroxamate spectrophotometry (2011), Appl. Microbiol. Biotechnol., 89, 817-823.
[Yusuf 2015] Yusuf, F.; Rather, I.A.; Jamwal, U.; Gandhi, S.G.; Chaubey, A. Cloning and functional characterization of nitrilase from Fusarium proliferatum AUF-2 for detoxification of nitriles (2015), Funct. Integr. Genomics, 15, 413-424.
[Zhang 2014] Zhang, L.; Yin, B.; Wang, C.; Jiang, S.; Wang, H.; Yuan, Y.A.; Wei, D. Structural insights into enzymatic activity and substrate specificity determination by a single amino acid in nitrilase from Synechocystis sp. PCC6803 (2014), J. Struct. Biol., 188, 93-101.
[Wang 2014] Wang, H.; Li, G.; Li, M.; Wei, D.; Wang, X. A novel nitrilase from Rhodobacter sphaeroides LHS-305: cloning, heterologous expression and biochemical characterization (2014), World J. Microbiol. Biotechnol., 30, 245-252.
[Sharma 2018] Sharma, N.; Verma, R.; Savitri, R.; Bhalla, T.C. Classifying nitrilases as aliphatic and aromatic using machine learning technique (2018), 3 Biotech, 8, 68 .
[Fan 2017] Fan, H.; Chen, L.; Sun, H.; Wang, H.; Ren, Y.; Wei, D. A novel nitrilase from Ralstonia eutropha H16 and its application to nicotinic acid production (2017), Bioprocess Biosyst. Eng., 40, 1271-1281 .
[Liu 2019] Liu, D.; Xi, L.; Han, D.; Dou, K.; Su, S.; Liu, J. Cloning, expression, and characterization of a novel nitrilase, PaCNit, from Pannonibacter carbonis Q4.6 (2019), Biotechnol. Lett., 41, 583-589 .
[Chen 2015] Chen, Z.; Chen, H.; Ni, Z.; Tian, R.; Zhang, T.; Jia, J.; Yang, S. Expression and characterization of a novel nitrilase from hyperthermophilic bacterium Thermotoga maritima MSB8 (2015), J. Microbiol. Biotechnol., 25, 1660-1669 .
[Han 2015] Han, C.; Yao, P.; Yuan, J.; Duan, Y.; Feng, J.; Wang, M.; Wu, Q.; Zhu, D. Nitrilase-catalyzed hydrolysis of 3-aminopropionitrile at high concentration with a tandem reaction strategy for shifting the reaction to beta-alanine formation (2015), J. Mol. Catal. B, 115, 113-118 .
[Brunner 2018] Brunner, S.; Eppinger, E.; Fischer, S.; Groening, J.; Stolz, A. Conversion of aliphatic nitriles by the arylacetonitrilase from Pseudomonas fluorescens EBC191 (2018), World J. Microbiol. Biotechnol., 34, 91 .
[Shen 2021] Shen, J.D.; Cai, X.; Liu, Z.Q.; Zheng, Y.G. Nitrilase a promising biocatalyst in industrial applications for green chemistry (2021), Crit. Rev. Biotechnol., 41, 72-93.